E protein interactions
COVID-19 Disease Map. Organism: Homo sapiens.

Author: Francesco Messina Description: Interactions of the E protein of SARS-CoV-2

Steps:
- BRD4 [nucleus] => BRD4 [nucleus] (inhibited by E [nucleus])
- BRD2 [nucleus] => BRD2 [nucleus] (inhibited by E [nucleus], JQ-1 [nucleus])
- CCNT1 [nucleus] => CCNT1 [nucleus] (catalysed by BRD4 [nucleus])
- histone (H4C9:H2BC21:H2A:H3C1:H4C1:H3C15:H4C14:H4-16) [nucleus] => histone (H4-16:H2A:H4C9:H4C14:H2BC21:H3C1:H3C15 {acetylated}:H4C1) [nucleus] (catalysed by BRD4 [nucleus], BRD2 [nucleus])
- CDK9 [nucleus] => CDK9 [nucleus] (catalysed by BRD4 [nucleus])
- CDK9 [nucleus] + CCNT1 [nucleus] => P-TEFb (CCNT1:CDK9) [nucleus] (association)
- P-TEFb (CCNT1:CDK9) [nucleus] triggers RNA Polymerase II-dependent Transcription [nucleus]
- histone (H4-16:H2A:H4C9:H4C14:H2BC21:H3C1:H3C15 {acetylated}:H4C1) [nucleus] triggers Chromatin organization [nucleus] (PMID 18406326)
- TBP {active} [nucleus] => TBP {active} [nucleus] (catalysed by BRD2 [nucleus])
- H4C14 [nucleus] + H4-16 [nucleus] + H4C1 [nucleus] + H3C15 [nucleus] + H3C1 [nucleus] + H4C9 [nucleus] + H2BC21 [nucleus] + H2A [nucleus] => histone (H4C9:H2BC21:H2A:H3C1:H4C1:H3C15:H4C14:H4-16) [nucleus]
- ATP1A:ATP1B:FXYDs (ATP1A1:ATP1B1:FXYDs (FXYD5:FXYD6:FXYD4:FXYD2:FXYD1:FXYD3:FXYD7)) [cell] => ATP1A:ATP1B:FXYDs (ATP1A1:FXYDs (FXYD6:FXYD4:FXYD3:FXYD7:FXYD2:FXYD1:FXYD5):ATP1B1) {active} [cell] (inhibited by E [cell]; PMID 21524776)
- E [cell] + MPP5 [cell] => E-PALS1 (E:MPP5) [cell] (association; PMID 20861307)
- 3xASIC1 {H+} [cell] + STOML3 [cell] => ASIC1 trimer:H+:STOML3 (STOML3:3xASIC1 {H+}) {active} [cell] (association; inhibited by E [cell]; PMID 21524776)
- K+ [human host] => K+ [cell] (requires ATP1A:ATP1B:FXYDs (ATP1A1:FXYDs (FXYD6:FXYD4:FXYD3:FXYD7:FXYD2:FXYD1:FXYD5):ATP1B1) {active} [cell]; PMID 21524776)
- ATP1A:ATP1B:FXYDs (ATP1A1:FXYDs (FXYD6:FXYD4:FXYD3:FXYD7:FXYD2:FXYD1:FXYD5):ATP1B1) {active} [cell] triggers Activity of sodium channels [human host] (PMID 21524776)
- Na+ [cell] => Na+ [human host] (requires ATP1A:ATP1B:FXYDs (ATP1A1:FXYDs (FXYD6:FXYD4:FXYD3:FXYD7:FXYD2:FXYD1:FXYD5):ATP1B1) {active} [cell]; PMID 21524776)
- E-PALS1 (E:MPP5) [cell] => (degraded) (PMID 20861307)
- E-PALS1 (E:MPP5) [cell] may inhibit Maintenance of tight junction [human host] (PMID 20861307)
- ASIC1 trimer:H+:STOML3 (STOML3:3xASIC1 {H+}) {active} [cell] triggers Activity of sodium channels [human host] (PMID 21524776)
- 3xASIC1 [cell] + H+ [human host] => 3xASIC1 {H+} [cell] (association; PMID 21524776)
- STOML3 [cell] inhibits Activity of sodium channels [human host] (PMID 21524776)
- CRB3:PALS1:PATJ complex (CRB3:PATJ:MPP5) [cell] stimulates Maintenance of tight junction [human host] (PMID 20861307)
- PATJ [cell] => PATJ [cell] (PMID 20861307)
- MPP5 [cell] + CRB3 [cell] + PATJ [cell] => CRB3:PALS1:PATJ complex (CRB3:PATJ:MPP5) [cell] (PMID 20861307)
- CRB3 [cell] => CRB3 [cell] (PMID 20861307)
- MPP5 [cell] => MPP5 [cell] (PMID 20861307)

Genes: H4C16, H4C9, H4C14, H2BC21, H3C1, H3C15, H4C1, ATP1A1, ATP1B1, FXYD6, FXYD4, FXYD3, FXYD7, FXYD2, FXYD1, FXYD5, PALS1, STOML3, ASIC1, CRB3, PATJ, CCNT1, CDK9, BRD4, TBP, BRD2

Small molecules and drugs: H+, K+, Na+, JQ-1

Outcomes and processes: Activity of sodium channels, Maintenance of tight junction, RNA Polymerase II-dependent Transcription, Chromatin organization